A KEGG ortholog group

[Pathways]
* ABC transporters (map02010)

[Functional classification]
* KEGG Orthology (KO) > Brite Hierarchies > Protein families: signaling and cellular processes > Transporters
* Enzymes > 7. Translocases > 7.5  Catalysing the translocation of carbohydrates and their derivatives > 7.5.2  Linked to the hydrolysis of a nucleoside triphosphate > 7.5.2.10  ABC-type D-xylose transporter
* Transporters > ABC transporters, prokaryotic type > Saccharide, polyol, and lipid transporters > D-Xylose transporter

Name of this ortholog: D-xylose transport system ATP-binding protein
KEGG ortholog K10545
Symbol: xylG
EC: 7.5.2.10

[Genes in model organisms]
* Escherichia coli K-12 MG1655: xylG

[Cross-references]
* COG: COG1129
* GO: 0015614
* TC: 3.A.1.2.4 3.A.1.2.24 3.A.1.2.26

[References]
* Sumiya M et al. Molecular genetics of a receptor protein for D-xylose, encoded by the gene xylF, in Escherichia coli. Receptors Channels 3:117-28 (1995) PMID:8581399
* Song S and Park C. Utilization of D-ribose through D-xylose transporter. FEMS Microbiol Lett 163:255-61 (1998) PMID:9673030
